Tralkoxydim: biotransformation pathway (enviPath, EAWAG-SOIL)

The environmental fate of tralkoxydim was investigated in a number of laboratory studies using either CH-14C or PH-14C ring labelled material. Results of the laboratory aerobic route and rate of degradation studies carried out at 5, 10 or 20°C and 40% of the Moisture Holding Capacity were available for 6 different soils. Two major metabolites (>10% AR) were identified as R173642 (3-(2,4,6- trimethylphenyl) pentanedioic acid) which peaked at 17.2% AR after 15 d and R223068 (4-[2-(1-{ethoxyimino}propyl)-3-hydroxy-2-cyclohexene-1-one-5-yl]-3,5- dimethyl benzoic acid) which also peaked after 15 d at 12.5% AR. Additionally metabolite R163434 (3-ethyl-4,5,6,7-tetrahydro-4-oxo-6-(2,4,6-trimethylphenyl)-1,3- benzoxazole) was observed at >5% AR in at least 2 consecutive sampling points in one soil (peak formation of 7.5% AR) and therefore requires further consideration according to the guidance document on the assessment of the relevance of metabolites in groundwater (Sanco/221/2000-rev.10, 25 February, 2003). Mineralisation was a significant route of dissipation, with up to 55.1% AR evolved as 14CO2 after 94 d. Unextracted residues peaked at 47.6% after 14d before declining towards the end of the incubation period in most soils.